Signaling with Wnt (Canonical) ( Drosophila Wingless/Wnt signaling pathway Diagram )
Source: INOH, through Pathway Commons. Organism: Homo sapiens.
These relations were computed from reaction records, so a cited paper may support only one of the underlying steps. Where INOH names a whole class, such as kinases, every member is listed, tested or not.

Network:
Found in complexes with one another: FZD1, LRP5, WNT1 [PMID 14734786].
Found in complexes with one another: FZD10, LRP5, WNT10A [PMID 14734786].
Found in complexes with one another: FZD2, LRP5, WNT10B [PMID 14734786].
Found in complexes with one another: FZD3, LRP5, WNT11 [PMID 14734786].
Found in complexes with one another: FZD4, LRP5, WNT16 [PMID 14734786, 19837033].
Found in complexes with one another: FZD5, LRP5, WNT2 [PMID 14734786].
Found in complexes with one another: FZD6, LRP5, WNT2B [PMID 14734786].
Found in complexes with one another: FZD7, LRP5, WNT3 [PMID 14734786].
Found in complexes with one another: FZD8, LRP5, WNT3A [PMID 14734786].
Found in complexes with one another: FZD9, LRP5, WNT4 [PMID 14734786].
Found in complexes with one another: FZD1, LRP5, WNT5A [PMID 14734786].
Found in complexes with one another: FZD1, LRP5, WNT5B [PMID 14734786].
Found in complexes with one another: FZD1, LRP5, WNT6 [PMID 14734786].
Found in complexes with one another: FZD1, LRP5, WNT7A [PMID 14734786].
Found in complexes with one another: FZD1, LRP5, WNT7B [PMID 14734786].
Found in complexes with one another: FZD1, LRP5, WNT8A [PMID 14734786].
Found in complexes with one another: FZD1, LRP5, WNT8B [PMID 14734786].
Found in complexes with one another: FZD1, LRP5, WNT9A [PMID 14734786].
Found in complexes with one another: FZD1, LRP5, WNT9B [PMID 14734786].
Found in complexes with one another: FZD1, LRP6, WNT1.
Found in complexes with one another: FZD10, LRP6, WNT10A.
Found in complexes with one another: FZD2, LRP6, WNT10B.
Found in complexes with one another: FZD3, LRP6, WNT11.
Found in complexes with one another: FZD4, LRP6, WNT16.
Found in complexes with one another: FZD5, LRP6, WNT2 [PMID 22473993].
Found in complexes with one another: FZD6, LRP6, WNT2B.
Found in complexes with one another: FZD7, LRP6, WNT3.
Found in complexes with one another: FZD8, LRP6, WNT3A.
Found in complexes with one another: FZD9, LRP6, WNT4.
Found in complexes with one another: FZD10, LRP6, WNT5A [PMID 14734786].
Found in complexes with one another: FZD10, LRP6, WNT5B [PMID 14734786].
Found in complexes with one another: FZD10, LRP6, WNT6 [PMID 14734786].
Found in complexes with one another: FZD10, LRP6, WNT7A [PMID 14734786].
Found in complexes with one another: FZD10, LRP6, WNT7B [PMID 14734786].
Found in complexes with one another: FZD10, LRP6, WNT8A [PMID 14734786].
Found in complexes with one another: FZD10, LRP6, WNT8B [PMID 14734786].
Found in complexes with one another: FZD10, LRP6, WNT9A [PMID 14734786].
Found in complexes with one another: FZD10, LRP6, WNT9B [PMID 14734786].
Found in complexes with one another: FZD1, WNT10A [PMID 14734786].
Found in complexes with one another: FZD1, WNT10B [PMID 14734786].
Found in complexes with one another: FZD1, WNT11 [PMID 14734786].
Found in complexes with one another: FZD1, WNT16 [PMID 14734786].
Found in complexes with one another: FZD1, WNT2 [PMID 14734786].
Found in complexes with one another: FZD1, WNT2B [PMID 14734786].
Found in complexes with one another: FZD1, WNT3 [PMID 14734786].
Found in complexes with one another: FZD1, WNT3A [PMID 14734786].
Found in complexes with one another: FZD1, WNT4 [PMID 14734786].
Found in complexes with one another: FZD10, WNT1 [PMID 14734786].
Found in complexes with one another: FZD10, WNT10B [PMID 14734786].
Found in complexes with one another: FZD10, WNT11 [PMID 14734786].
Found in complexes with one another: FZD10, WNT16 [PMID 14734786].
Found in complexes with one another: FZD10, WNT2 [PMID 14734786].
Found in complexes with one another: FZD10, WNT2B [PMID 14734786].
Found in complexes with one another: FZD10, WNT3 [PMID 14734786].
Found in complexes with one another: FZD10, WNT3A [PMID 14734786].
Found in complexes with one another: FZD10, WNT4 [PMID 14734786].
Found in complexes with one another: FZD2, WNT1 [PMID 14734786].
Found in complexes with one another: FZD2, WNT10A [PMID 14734786].
Found in complexes with one another: FZD2, WNT11 [PMID 14734786].
Found in complexes with one another: FZD2, WNT16 [PMID 14734786].
Found in complexes with one another: FZD2, WNT2 [PMID 14734786].
Found in complexes with one another: FZD2, WNT2B [PMID 14734786].
Found in complexes with one another: FZD2, WNT3 [PMID 14734786].
Found in complexes with one another: FZD2, WNT3A [PMID 14734786].
Found in complexes with one another: FZD2, WNT4 [PMID 14734786].
Found in complexes with one another: FZD2, WNT5A [PMID 14734786].
Found in complexes with one another: FZD2, WNT5B [PMID 14734786].
Found in complexes with one another: FZD2, WNT6 [PMID 14734786].
Found in complexes with one another: FZD2, WNT7A [PMID 14734786].
Found in complexes with one another: FZD2, WNT7B [PMID 14734786].
Found in complexes with one another: FZD2, WNT8A [PMID 14734786].
Found in complexes with one another: FZD2, WNT8B [PMID 14734786].
Found in complexes with one another: FZD2, WNT9A [PMID 14734786].
Found in complexes with one another: FZD2, WNT9B [PMID 14734786].
Found in complexes with one another: FZD3, WNT1 [PMID 14734786].
Found in complexes with one another: FZD3, WNT10A [PMID 14734786].
Found in complexes with one another: FZD3, WNT10B [PMID 14734786].
Found in complexes with one another: FZD3, WNT16 [PMID 14734786].
Found in complexes with one another: FZD3, WNT2 [PMID 14734786].
Found in complexes with one another: FZD3, WNT2B [PMID 14734786].
Found in complexes with one another: FZD3, WNT3 [PMID 14734786].
Found in complexes with one another: FZD3, WNT3A [PMID 14734786].
Found in complexes with one another: FZD3, WNT4 [PMID 14734786].
Found in complexes with one another: FZD3, WNT5A [PMID 14734786].
Found in complexes with one another: FZD3, WNT5B [PMID 14734786].
Found in complexes with one another: FZD3, WNT6 [PMID 14734786].
Found in complexes with one another: FZD3, WNT7A [PMID 14734786].
Found in complexes with one another: FZD3, WNT7B [PMID 14734786].
Found in complexes with one another: FZD3, WNT8A [PMID 14734786].
Found in complexes with one another: FZD3, WNT8B [PMID 14734786].
Found in complexes with one another: FZD3, WNT9A [PMID 14734786].
Found in complexes with one another: FZD3, WNT9B [PMID 14734786].
Found in complexes with one another: FZD4, WNT1 [PMID 14734786].
Found in complexes with one another: FZD4, WNT10A [PMID 14734786].
Found in complexes with one another: FZD4, WNT10B [PMID 14734786].
Found in complexes with one another: FZD4, WNT11 [PMID 14734786].
Found in complexes with one another: FZD4, WNT2 [PMID 14734786].
Found in complexes with one another: FZD4, WNT2B [PMID 14734786].
Found in complexes with one another: FZD4, WNT3 [PMID 14734786].
Found in complexes with one another: FZD4, WNT3A [PMID 14734786].
Found in complexes with one another: FZD4, WNT4 [PMID 14734786].
Found in complexes with one another: FZD4, WNT5A [PMID 14734786].
Found in complexes with one another: FZD4, WNT5B [PMID 14734786].
Found in complexes with one another: FZD4, WNT6 [PMID 14734786].
Found in complexes with one another: FZD4, WNT7A [PMID 14734786].
Found in complexes with one another: FZD4, WNT7B [PMID 14734786].
Found in complexes with one another: FZD4, WNT8A [PMID 14734786].
Found in complexes with one another: FZD4, WNT8B [PMID 14734786].
Found in complexes with one another: FZD4, WNT9A [PMID 14734786].
Found in complexes with one another: FZD4, WNT9B [PMID 14734786].
Found in complexes with one another: FZD5, WNT1 [PMID 14734786].
Found in complexes with one another: FZD5, WNT10A [PMID 14734786].
Found in complexes with one another: FZD5, WNT10B [PMID 14734786].
Found in complexes with one another: FZD5, WNT11 [PMID 14734786].
Found in complexes with one another: FZD5, WNT16 [PMID 14734786].
Found in complexes with one another: FZD5, WNT2B [PMID 14734786].
Found in complexes with one another: FZD5, WNT3 [PMID 14734786].
Found in complexes with one another: FZD5, WNT3A [PMID 14734786].
Found in complexes with one another: FZD5, WNT4 [PMID 14734786].
Found in complexes with one another: FZD5, WNT5A [PMID 14734786].
Found in complexes with one another: FZD5, WNT5B [PMID 14734786].
Found in complexes with one another: FZD5, WNT6 [PMID 14734786].
Found in complexes with one another: FZD5, WNT7A [PMID 14734786].
Found in complexes with one another: FZD5, WNT7B [PMID 14734786].
Found in complexes with one another: FZD5, WNT8A [PMID 14734786].
Found in complexes with one another: FZD5, WNT8B [PMID 14734786].
Found in complexes with one another: FZD5, WNT9A [PMID 14734786].
Found in complexes with one another: FZD5, WNT9B [PMID 14734786].
Found in complexes with one another: FZD6, WNT1 [PMID 14734786].
Found in complexes with one another: FZD6, WNT10A [PMID 14734786].
Found in complexes with one another: FZD6, WNT10B [PMID 14734786].
Found in complexes with one another: FZD6, WNT11 [PMID 14734786].
Found in complexes with one another: FZD6, WNT16 [PMID 14734786].
Found in complexes with one another: FZD6, WNT2 [PMID 14734786].
Found in complexes with one another: FZD6, WNT3 [PMID 14734786].
Found in complexes with one another: FZD6, WNT3A [PMID 14734786].
Found in complexes with one another: FZD6, WNT4 [PMID 14734786].
Found in complexes with one another: FZD6, WNT5A [PMID 14734786].
Found in complexes with one another: FZD6, WNT5B [PMID 14734786].
Found in complexes with one another: FZD6, WNT6 [PMID 14734786].
Found in complexes with one another: FZD6, WNT7A [PMID 14734786].
Found in complexes with one another: FZD6, WNT7B [PMID 14734786].
Found in complexes with one another: FZD6, WNT8A [PMID 14734786].
Found in complexes with one another: FZD6, WNT8B [PMID 14734786].
Found in complexes with one another: FZD6, WNT9A [PMID 14734786].
Found in complexes with one another: FZD6, WNT9B [PMID 14734786].
Found in complexes with one another: FZD7, WNT1 [PMID 14734786].
Found in complexes with one another: FZD7, WNT10A [PMID 14734786].
Found in complexes with one another: FZD7, WNT10B [PMID 14734786].
Found in complexes with one another: FZD7, WNT11 [PMID 14734786].
Found in complexes with one another: FZD7, WNT16 [PMID 14734786].
Found in complexes with one another: FZD7, WNT2 [PMID 14734786].
Found in complexes with one another: FZD7, WNT2B [PMID 14734786].
Found in complexes with one another: FZD7, WNT3A [PMID 14734786].
Found in complexes with one another: FZD7, WNT4 [PMID 14734786].
Found in complexes with one another: FZD7, WNT5A [PMID 14734786].
Found in complexes with one another: FZD7, WNT5B [PMID 14734786].
Found in complexes with one another: FZD7, WNT6 [PMID 14734786].
Found in complexes with one another: FZD7, WNT7A [PMID 14734786].
Found in complexes with one another: FZD7, WNT7B [PMID 14734786].
Found in complexes with one another: FZD7, WNT8A [PMID 14734786].
Found in complexes with one another: FZD7, WNT8B [PMID 14734786].
Found in complexes with one another: FZD7, WNT9A [PMID 14734786].
Found in complexes with one another: FZD7, WNT9B [PMID 14734786].
Found in complexes with one another: FZD8, WNT1 [PMID 14734786].
Found in complexes with one another: FZD8, WNT10A [PMID 14734786].
Found in complexes with one another: FZD8, WNT10B [PMID 14734786].
Found in complexes with one another: FZD8, WNT11 [PMID 14734786].
Found in complexes with one another: FZD8, WNT16 [PMID 14734786].
Found in complexes with one another: FZD8, WNT2 [PMID 14734786].
Found in complexes with one another: FZD8, WNT2B [PMID 14734786].
Found in complexes with one another: FZD8, WNT3 [PMID 14734786].
Found in complexes with one another: FZD8, WNT4 [PMID 14734786].
Found in complexes with one another: FZD8, WNT5A [PMID 14734786].
Found in complexes with one another: FZD8, WNT5B [PMID 14734786].
Found in complexes with one another: FZD8, WNT6 [PMID 14734786].
Found in complexes with one another: FZD8, WNT7A [PMID 14734786].
Found in complexes with one another: FZD8, WNT7B [PMID 14734786].
Found in complexes with one another: FZD8, WNT8A [PMID 14734786].
Found in complexes with one another: FZD8, WNT8B [PMID 14734786].
Found in complexes with one another: FZD8, WNT9A [PMID 14734786].
Found in complexes with one another: FZD8, WNT9B [PMID 14734786].
Found in complexes with one another: FZD9, WNT1 [PMID 14734786].
Found in complexes with one another: FZD9, WNT10A [PMID 14734786].
Found in complexes with one another: FZD9, WNT10B [PMID 14734786].
Found in complexes with one another: FZD9, WNT11 [PMID 14734786].
Found in complexes with one another: FZD9, WNT16 [PMID 14734786].
Found in complexes with one another: FZD9, WNT2 [PMID 14734786].
Found in complexes with one another: FZD9, WNT2B [PMID 14734786].
Found in complexes with one another: FZD9, WNT3 [PMID 14734786].
Found in complexes with one another: FZD9, WNT3A [PMID 14734786].
Found in complexes with one another: FZD9, WNT5A [PMID 14734786].
Found in complexes with one another: FZD9, WNT5B [PMID 14734786].
Found in complexes with one another: FZD9, WNT6 [PMID 14734786].
Found in complexes with one another: FZD9, WNT7A [PMID 14734786].
Found in complexes with one another: FZD9, WNT7B [PMID 14734786].
Found in complexes with one another: FZD9, WNT8A [PMID 14734786].
Found in complexes with one another: FZD9, WNT8B [PMID 14734786].
Found in complexes with one another: FZD9, WNT9A [PMID 14734786].
Found in complexes with one another: FZD9, WNT9B [PMID 14734786].
Found in complexes with one another: BCL9, CTNNB1, LEF1, PYGO1 [PMID 11212302, 11751639, 14681455, 17113388, 19136966, 21075118 and 2 more].
Found in complexes with one another: BCL9, CTNNB1, PYGO2, TCF7.
Found in complexes with one another: CTNNB1, SMAD4, TCF7L1.
Found in complexes with one another: CTNNB1, SMARCA4, TCF7L2 [PMID 17072303, 22699938].
Found in complexes with one another: CREBBP, CTNNB1 [PMID 15782138].
Found in complexes with one another: CTNNB1, EP300 [PMID 15782138, 26841870].
Found in complexes with one another: LEF1, PYGO2.
Found in complexes with one another: LEF1, SMAD4.
Found in complexes with one another: LEF1, SMARCA4.
Found in complexes with one another: LEF1, TLE1.
Found in complexes with one another: LEF1, TLE2.
Found in complexes with one another: LEF1, TLE3.
Found in complexes with one another: LEF1, TLE4.
Found in complexes with one another: PYGO1, TCF7.
Found in complexes with one another: SMAD4, TCF7.
Found in complexes with one another: SMARCA4, TCF7.
Found in complexes with one another: TCF7, TLE1.
Found in complexes with one another: TCF7, TLE2.
Found in complexes with one another: TCF7, TLE3.
Found in complexes with one another: TCF7, TLE4.
Found in complexes with one another: BCL9, PYGO1, TCF7L1.
Found in complexes with one another: PYGO2, TCF7L1.
Found in complexes with one another: SMARCA4, TCF7L1.
Found in complexes with one another: TCF7L1, TLE1.
Found in complexes with one another: TCF7L1, TLE2.
Found in complexes with one another: TCF7L1, TLE3.
Found in complexes with one another: TCF7L1, TLE4.
Found in complexes with one another: BCL9, PYGO1, TCF7L2.
Found in complexes with one another: PYGO2, TCF7L2.
Found in complexes with one another: SMAD4, TCF7L2.
Found in complexes with one another: TCF7L2, TLE1.
Found in complexes with one another: TCF7L2, TLE2.
Found in complexes with one another: TCF7L2, TLE3.
Found in complexes with one another: TCF7L2, TLE4.

Genes (47): BCL9, CREBBP, CTNNB1, EP300, FZD1, FZD10, FZD2, FZD3, FZD4, FZD5, FZD6, FZD7, FZD8, FZD9, LEF1, LRP5, LRP6, PYGO1, PYGO2, SMAD4, SMARCA4, TCF7, TCF7L1, TCF7L2, TLE1, TLE2, TLE3, TLE4, WNT1, WNT10A, WNT10B, WNT11, WNT16, WNT2, WNT2B, WNT3, WNT3A, WNT4, WNT5A, WNT5B, WNT6, WNT7A, WNT7B, WNT8A, WNT8B, WNT9A, WNT9B